Data on one enzyme class from the literature (BRENDA) (part 6 of 7)

Molecular weight:
- 100000 Da (gel filtration); Hydrogenibacillus schlegelii, Hydrogenophaga sp. [Aono 1993, Yoon 2009]
- 101700 Da (calculated from amino acid sequence); Afipia carboxidovorans [Santiago 1997]
- 102000 Da (sucrose density gradient centrifugation); Afipia carboxidovorans [Santiago 1997]
- 105000 Da (gel filtration); Afipia carboxidovorans [Santiago 1997]
- 11000 Da (1 * 42500 + 1 * 11000, SDS-PAGE); Desulfovibrio desulfuricans [Hatchikian 1992]
- 11790 Da (x * 11790, deduced from nucleotide sequence); Megalodesulfovibrio gigas [Rodrigues 2003]
- 128000 Da (native PAGE); Afipia carboxidovorans [Santiago 1997]
- 14000 Da (x * 14000, deduced from nucleotide sequence); Megalodesulfovibrio gigas [Rodrigues 2003]
- 15000 Da (1 * 55000 + 1 * 15000, SDS-PAGE); Thermodesulfobacterium thermophilum [Fauque 1992]
- 16000 Da (x * 16000, deduced from nucleotide sequence); Enterobacter cloacae [Mishra 2004]
- 165000 Da (gel filtration); Cupriavidus necator [Bernhard 2001]
- 185000 Da (gel filtration); Pyrococcus furiosus [Bryant 1989]
- 19000 Da (1 * 70000 + 1 * 19000, calculated); Tetraselmis sp. KSN-2002 [Bhosale 2007]
- 200000 Da (gel filtration); Hydrogenobacter thermophilus, Escherichia coli [Ishii 2000, Sawers 1986]
- 23000 Da (x * 52000 + x * 23000, SDS-PAGE); Allochromatium vinosum [Long 2007]
- 24000 Da (alpha,beta,gamma,delta, 1 * 52000 + 1 * 39000 + 1 * 30000 + 1 * 24000, SDS-PAGE); Pyrococcus furiosus [Ma 2000]
- 24000 Da (alpha2,beta2,gamma2, 2 * 46000 + 2 * 27000 + 2 * 24000, SDS-PAGE); Pyrococcus furiosus [Bryant 1989]
- 24500 Da (1 * 58000 + 1 * 24500, SDS-PAGE); Desulfovibrio multispirans [Czechowski 1984]
- 27000 Da (alpha2,beta2,gamma2, 2 * 46000 + 2 * 27000 + 2 * 24000, SDS-PAGE); Pyrococcus furiosus [Bryant 1989]
- 28000 Da (1 * 60000 + 1 * 28000, SDS-PAGE); Desulfovibrio vulgaris [Hatchikian 1995]
- 28000 Da (1 * 66000 + 1 * 28000, SDS-PAGE); Hydrogenibacillus schlegelii [Aono 1993]
- 29000 Da (1 * 64000, 1 * 31000, 1 * 29000, SDS-PAGE); Escherichia coli [Sawers 1986]
- 30000 Da (1 * 64000 + 1 * 30000, SDS-PAGE); Lamprobacter modestohalophilus [Zadvorny 2004]
- 30000 Da (1 * 69000 + 1 * 30000, SDS-PAGE); Afipia carboxidovorans [Santiago 1997]
- 30000 Da (alpha,beta,gamma,delta, 1 * 52000 + 1 * 39000 + 1 * 30000 + 1 * 24000, SDS-PAGE); Pyrococcus furiosus [Ma 2000]
- 30092 Da (x * 30092, deduced from nucleotide sequence); Megalodesulfovibrio gigas [Rodrigues 2003]
- 31000 Da (1 * 64000, 1 * 31000, 1 * 29000, SDS-PAGE); Escherichia coli [Sawers 1986]
- 320000 Da (gel filtration); Pyrococcus furiosus [Ma 2000]
- 37000 Da (1 * 62000 + 1 * 37000, SDS-PAGE); Hydrogenophaga sp. [Yoon 2009]
- 37000 Da (alpha2,beta2, 2 * 37000 + 2 * 55000, SDS-PAGE); Cupriavidus necator [Bernhard 2001]
- 38000 Da (2 * 38000, SDS-PAGE); Methanocaldococcus jannaschii [Vogt 2008]
- 38000 Da (alpha2,beta2, 2 * 60000 + 2 * 38000, SDS-PAGE); Hydrogenobacter thermophilus [Ishii 2000]
- 39000 Da (alpha,beta,gamma,delta, 1 * 52000 + 1 * 39000 + 1 * 30000 + 1 * 24000, SDS-PAGE); Pyrococcus furiosus [Ma 2000]
- 40024 Da (x * 40024, deduced from nucleotide sequence); Megalodesulfovibrio gigas [Rodrigues 2003]
- 41000 Da (x * 41000 + x * 66000, SDS-PAGE); Acidianus ambivalens [Laska 2003]
- 42500 Da (1 * 42500 + 1 * 11000, SDS-PAGE); Desulfovibrio desulfuricans [Hatchikian 1992]
- 46000 Da (alpha2,beta2,gamma2, 2 * 46000 + 2 * 27000 + 2 * 24000, SDS-PAGE); Pyrococcus furiosus [Bryant 1989]
- 48300 Da (and 96600, gel filtration); Thermococcus kodakarensis [Sasaki 2012]
- 48400 Da (x * 48400, SDS-PAGE, N-His6-HydA1); Chlamydomonas reinhardtii [Kuchenreuther 2009]
- 49000 Da (x * 49000, SDS-PAGE, HydADELTAEFG); Chlamydomonas reinhardtii [Mulder 2009]
- 50000 Da (SDS-PAGE); Desulfovibrio vulgaris [Adams 1986]
- 52000 Da (SDS-PAGE); Megasphaera elsdenii [Adams 1986]
- 52000 Da (alpha,beta,gamma,delta, 1 * 52000 + 1 * 39000 + 1 * 30000 + 1 * 24000, SDS-PAGE); Pyrococcus furiosus [Ma 2000]
- 52000 Da (x * 52000 + x * 23000, SDS-PAGE); Allochromatium vinosum [Long 2007]
- 53000 Da (hydrogenase II, SDS-PAGE); Clostridium pasteurianum [Adams 1986]
- 53500 Da (analytical ultracentrifugation); Desulfovibrio desulfuricans [Hatchikian 1992]
- 55000 Da (1 * 55000 + 1 * 15000, SDS-PAGE); Thermodesulfobacterium thermophilum [Fauque 1992]
- 55000 Da (SDS-PAGE); Hydrogenimonas thermophila [Nishimura 2010]
- 55000 Da (alpha2,beta2, 2 * 37000 + 2 * 55000, SDS-PAGE); Cupriavidus necator [Bernhard 2001]
- 58000 Da (1 * 58000 + 1 * 24500, SDS-PAGE); Desulfovibrio multispirans [Czechowski 1984]
- 60000 Da (1 * 60000 + 1 * 28000, SDS-PAGE); Desulfovibrio vulgaris [Hatchikian 1995]
- 60000 Da (SDS-PAGE); Nostoc sp., Nostoc punctiforme, Lyngbya majuscula [Seabra 2009]
- 60000 Da (alpha2,beta2, 2 * 60000 + 2 * 38000, SDS-PAGE); Hydrogenobacter thermophilus [Ishii 2000]
- 60000 Da (hydrogenase I, SDS-PAGE); Clostridium pasteurianum [Adams 1986]
- 62000 Da (1 * 62000 + 1 * 37000, SDS-PAGE); Hydrogenophaga sp. [Yoon 2009]
- 64000 Da (1 * 64000 + 1 * 30000, SDS-PAGE); Lamprobacter modestohalophilus [Zadvorny 2004]
- 64000 Da (1 * 64000, 1 * 31000, 1 * 29000, SDS-PAGE); Escherichia coli [Sawers 1986]
- 64000 Da (hydrogenase I, SDS-PAGE); Escherichia coli [Ballantine 1985]
- 65000 Da (hydrogenase 3, SDS-PAGE); Escherichia coli [Maeda 2007]
- 66000 Da (1 * 66000 + 1 * 28000, SDS-PAGE); Hydrogenibacillus schlegelii [Aono 1993]
- 66000 Da (x * 41000 + x * 66000, SDS-PAGE); Acidianus ambivalens [Laska 2003]
- 69000 Da (1 * 69000 + 1 * 30000, SDS-PAGE); Afipia carboxidovorans [Santiago 1997]
- 69004 Da (x * 69004, deduced from nucleotide sequence); Megalodesulfovibrio gigas [Rodrigues 2003]
- 70000 Da (1 * 70000 + 1 * 19000, calculated); Tetraselmis sp. KSN-2002 [Bhosale 2007]
- 76000 Da (SDS-PAGE); Methanocaldococcus jannaschii [Vogt 2008]
- 82000 Da (gel filtration); Desulfovibrio multispirans [Czechowski 1984]
- 85000 Da (x * 85000, SDS-PAGE); Aeropyrum camini [Nishimura 2009]
- 86300 Da (gel filtration); Hydrogenimonas thermophila [Nishimura 2010]
- 87000 Da (analytical ultracentrifugation); Desulfovibrio vulgaris [Hatchikian 1995]
- 96600 Da (and 48300, gel filtration); Thermococcus kodakarensis [Sasaki 2012]

pH optimum:
- solubilization of the imer is associated with a downshift of the optimum pH for H2-oxidizing activity; Cupriavidus necator H16 [Saggu 2009]
- 4 (H2 evolution); Lamprobacter modestohalophilus, Hydrogenophaga sp. [Zadvorny 2004, Yoon 2009]
- 4 (H2 production); Cupriavidus necator [Bernhard 2001]
- 4.5 (H2 production); Thermodesulfobacterium thermophilum [Fauque 1992]
- 5.5-6.5 (the steady-state current caused by catalytic uptake of hydrogen is maximal at pH 5.5-6.5 under overvoltage of 30-60 mV); Thiocapsa roseopersicina [Tsygankov 2007]
- 5.9 (the maximum H2 oxidation current increases as the pH is raised from 4.3 to 5.9); Desulfovibrio desulfuricans [Parkin 2006]
- 6-6.5 (the steady-state current caused by catalytic uptake of hydrogen is maximal at pH 6.0-6.5 under overvoltage of 30-60 mV); Desulfomicrobium baculatum [Tsygankov 2007]
- 6.5 (optimal pH for the proton reduction activity); Aeropyrum camini [Nishimura 2009]
- 6.8; Trichormus variabilis [Serebryakova 1996]
- 7; Methanosarcina barkeri [Meuer 1999]
- 7 (optimal catalytic activity near neutral pH); Clostridium acetobutylicum [Hambourger 2008]
- 7.5 (assay at); Methanothermococcus thermolithotrophicus, Methanocaldococcus jannaschii, Methanococcus maripaludis, Methanotorris igneus [Hei 1994]
- 7.8 (H2 uptake); Thermodesulfobacterium thermophilum [Fauque 1992]
- 8; Hydrogenobacter thermophilus [Ishii 2000]
- 8 (H2 oxidation); Hydrogenophaga sp. [Yoon 2009]
- 8.5; Solidesulfovibrio fructosivorans, Desulfomicrobium baculatum [Dementin 2004, Tsygankov 2007]
- 8.5 (optimal pH for the hydrogen oxidation activity); Aeropyrum camini [Nishimura 2009]
- 8.5-9.5 (H2 oxidation); Lamprobacter modestohalophilus [Zadvorny 2004]
- 9; Tetraselmis sp. KSN-2002 [Bhosale 2007]
- 9 (50 mM Tris-HCl); Hydrogenimonas thermophila [Nishimura 2010]
- 9.5 (in solution); Thiocapsa roseopersicina [Tsygankov 2007]

pH range:
- 3.5-9 (H2 evolution, pH 3.5 and 9.0: ca. 50% of maximal activity); Hydrogenophaga sp. [Yoon 2009]
- 4.3-8.4 (the maximum H2 oxidation current increases as the pH is raised from 4.3 to 5.9, then it is constant up to pH 8.4); Desulfovibrio desulfuricans [Parkin 2006]
- 5-10 (H2 uptake is constant over a pH range from pH 5 to pH 10); Cupriavidus necator [Bernhard 2001]
- 5.5-9 (H2 oxidation, pH 5.5: 40% of maximal activity, pH 9: 60% of maximal activity); Hydrogenophaga sp. [Yoon 2009]
- 6-11 (almost no activity at pH 6.0, approx. 30% of maximal activity at pH 11.0); Solidesulfovibrio fructosivorans [Dementin 2004]
- 6-9 (optimal pH range for the hydrogen oxidation activity is 8.5 to 9.0, optimal pH range for the proton reduction activity is 6.0 to 6.5); Aeropyrum camini [Nishimura 2009]

Temperature optimum:
- 45 °C; Tetraselmis sp. KSN-2002 [Bhosale 2007]
- 60 °C; Thermodesulfobacterium thermophilum [Fauque 1992]
- 60 °C (assay at); Hydrogenibacillus schlegelii [Aono 1993]
- 70 °C; Desulfovibrio multispirans [Czechowski 1984]
- 75 °C; Hydrogenophaga sp. [Yoon 2009]
- 80 °C (at pH 6.0, using 10 mM methyl viologen or 20 mM sodium hydrosulfite as electron acceptors); Hydrogenimonas thermophila [Nishimura 2010]
- 80-95 °C; Hydrogenobacter thermophilus [Ishii 2000]
- 85 °C; Lamprobacter modestohalophilus [Zadvorny 2004]
- 85 °C (optimal temperature for the hydrogen oxidation activity and for the proton reduction activity); Aeropyrum camini [Nishimura 2009]
- 95 °C (above); Pyrococcus furiosus [Bryant 1989]

Temperature range:
- 10-90 °C (at 90°C the enzyme retains 83% of maximum activity, at lower temperatures hydrogenase activity remains the same as at 10°C (13% of maximum activity), similar activity is observed between 40 and 60°C (about 70% of maximum activity)); Hydrogenimonas thermophila [Nishimura 2010]
- 20-95 °C (almost no activity at 20°C, approx. 20% of maximal activity at 95°C); Lamprobacter modestohalophilus [Zadvorny 2004]

pI:
- calculated isoelectric point of the HoxU subunit is 7.5; Allochromatium vinosum [Long 2007]
- 4.5 (isoelectric focusing); Lamprobacter modestohalophilus [Zadvorny 2004]
- 4.75; Megalodesulfovibrio gigas [Rodrigues 2003]
- 6.22; Megalodesulfovibrio gigas [Rodrigues 2003]
- 7.83; Megalodesulfovibrio gigas [Rodrigues 2003]
- 8.23; Megalodesulfovibrio gigas [Rodrigues 2003]
- 8.9; Megalodesulfovibrio gigas [Rodrigues 2003]
- 9.6 (isoelectric focusing); Tetraselmis sp. KSN-2002 [Bhosale 2007]

pH stability:
- 4-10 (enzyme is still 60% active after 4 h at pH 4 or pH 10); Escherichia coli [Sawers 1986]
- 6-10.5 (at pH 9.5 activity decreases to 28% of activity at pH 9.0, hydrogenase activity decreases completely at pH 10.5, while at pH 6.0 45% of activity is retained); Hydrogenimonas thermophila [Nishimura 2010]
- 7-10 (activity of hydrogenase I is progressively lost between pH 7 and pH 10, hydrogenase II is not affected); Escherichia coli [Ballantine 1985]

Thermal stability:
- 100 °C (50% loss of activity after 2 h); Pyrococcus furiosus [Bryant 1989]
- 100 °C (almost complete loss of activity after 1.5 min at pH 7.0); Lamprobacter modestohalophilus [Zadvorny 2004]
- 105 °C (50% loss of activity after 5 min); Pyrococcus furiosus [Bryant 1989]
- 23 °C (no loss of activity after 2 months under anaerobic conditions); Pyrococcus furiosus [Bryant 1989]
- 30 °C (50% activity after 20 min under air); Hydrogenobacter thermophilus [Ishii 2000]
- 50 °C (stable for 60 min); Desulfovibrio multispirans [Czechowski 1984]
- 50 °C (under anaerobic conditions, retains full activity for over 5 h); Hydrogenophaga sp. [Yoon 2009]
- 60 °C (90% activity after 12 h); Hydrogenibacillus schlegelii [Aono 1993]
- 65 °C (the enzyme is rapidly inactivated at 65°C); Methanocaldococcus jannaschii [Vogt 2008]
- 70 °C (50% activity after 120 min under argon or hydrogen, 50% activity after 70 min under air); Hydrogenobacter thermophilus [Ishii 2000]
- 70 °C (50% activity after 4 h); Hydrogenibacillus schlegelii [Aono 1993]
- 70 °C (no loss of activity after 1.5 min at pH 7.0); Lamprobacter modestohalophilus [Zadvorny 2004]
- 70 °C (stable for 20 min); Desulfovibrio multispirans [Czechowski 1984]
- 70-80 °C (the partially purified enzyme retains 94% and 84% of its activity after exposure to 70°C and 80°C for 2 h, respectively); Alteromonas macleodii [Vargas 2011]
- 80 °C (50% activity after 2.5 h); Hydrogenibacillus schlegelii [Aono 1993]
- 80 °C (50% activity after 22 min under hydrogen, 30 min under argon and 15 min under air); Hydrogenobacter thermophilus [Ishii 2000]
- 80 °C (50% loss of activity after 23 h); Pyrococcus furiosus [Bryant 1989]
- 85 °C (approx. 50% loss of activity after 1.5 min at pH 7.0); Lamprobacter modestohalophilus [Zadvorny 2004]
- 90 °C (50% loss of activity after 3 h); Pyrococcus furiosus [Bryant 1989]
- 90 °C (an increase in pressure from 1.0 to 50.7 MPa increases the half-life of the hydrogenase at 90°C by about 400%); Methanocaldococcus jannaschii [Hei 1994]
- 90 °C (half-life of 48 h, shows hyperthermophily); Aeropyrum camini [Nishimura 2009]
- 90 °C (shows complete denaturation at 90°C after incubation for 30 min); Persephonella hydrogeniphila [Nishimura 2009]

Stability:
- 50% loss of activity after 10 min in air; Trichormus variabilis [Serebryakova 1996]
- 90% loss of activity after 8 days in the presence of oxygen, increasing ionic strength causes 10-40% reversible inhibition; Escherichia coli [Sawers 1986]
- high loss of activity when purified in air; Desulfovibrio desulfuricans [Fernandez 1986]
- photolability is dependent upon the oxidation state; Desulfovibrio desulfuricans [Parkin 2006]
- pressure of 50.7 MPa destabilizes the enzyme; Methanothermococcus thermolithotrophicus, Methanococcus maripaludis [Hei 1994]
- pressure of 50.7 MPa has a substantial stabilizing effect on the enzyme; Methanocaldococcus jannaschii, Methanotorris igneus [Hei 1994]
- the half-life for inactivation of the hydrogenase at pressure of 1.0 MPa is 28 min; Methanococcus maripaludis [Hei 1994]
- the half-life for inactivation of the hydrogenase at pressure of 1.0 MPa is 30 min; Methanocaldococcus jannaschii [Hei 1994]
- the half-life for inactivation of the hydrogenase at pressure of 1.0 MPa is 49 min; Methanothermococcus thermolithotrophicus [Hei 1994]
- the half-life for inactivation of the hydrogenase at pressure of 1.0 MPa is 96 min; Methanotorris igneus [Hei 1994]

Storage:
- -196°C no loss of activity after freezing and thawing under argon; Pyrococcus furiosus [Bryant 1989]
- 20°C, 50 mM Tris-HCl, pH 7.0, 0.02% NaN3, storage under air, 50 d, approx. 80% loss of activity; Lamprobacter modestohalophilus [Zadvorny 2004]
- 20°C, 50 mM Tris-HCl, pH 7.0, 0.02% NaN3, storage under argon, 50 d, approx. 60% loss of activity; Lamprobacter modestohalophilus [Zadvorny 2004]
- 20°C, 50 mM Tris-HCl, pH 7.0, 0.02% NaN3, storage under H2, 50 d, approx. 70% loss of activity; Lamprobacter modestohalophilus [Zadvorny 2004]
- 4°C, 20% loss of activity after 48 h under argon; Cupriavidus necator [Bernhard 2001]
- 4°C, 50 mM Tris-HCl, pH 7.0, 0.02% NaN3, storage under air, 60 d, approx. 40% loss of activity; Lamprobacter modestohalophilus [Zadvorny 2004]
- 4°C, 50 mM Tris-HCl, pH 7.0, 0.02% NaN3, storage under argon, 60 d, approx. 30% loss of activity; Lamprobacter modestohalophilus [Zadvorny 2004]
- 4°C, 50 mM Tris-HCl, pH 7.0, 0.02% NaN3, storage under H2, 60 d, approx. 50% loss of activity; Lamprobacter modestohalophilus [Zadvorny 2004]
- 4°C, 50% loss of activity after 12 h under an atmosphere of 100% H2; Cupriavidus necator [Bernhard 2001]
- 4°C, 50% loss of activity in cell free extracts after 7 days, 50% loss of activity of purified enzyme after 26 h; Trichormus variabilis [Serebryakova 1996]

Oxidation stability:
- after exposure to air for 45 days at 4°C, the enzyme retains nearly 100% of its activity when assayed under anaerobic conditions. In 1% O2, 20.4% of its hydrogen-deuterium exchange activity is retained. The accumulation of active HynSL enzyme is enhanced in the presence of molecular oxygen. The activity drops to 5.2% when the reaction is exposed to 3% O2 and no activity is detected in 5% O2; Alteromonas macleodii [Vargas 2011]
- enzyme is extremely sensitive to inactivation by O2; Clostridium pasteurianum, Megasphaera elsdenii, Cupriavidus necator [Adams 1986, Bernhard 2001]
- MBH is an O2-tolerant hydrogenase, O2 tolerance increases with increasing temperature (10-40°C) and decreasing potentials (from -0.018 mV to +0.262 mV); Cupriavidus necator [Cracknell 2009]
- oxygen tolerance is based on limited access of oxygen to the active site; Cupriavidus necator [Buhrke 2005]
- reversibly inactivated upon exposure to O2; Allochromatium vinosum [Jones 2003]
- the enzyme is O2-tolerant; Escherichia coli [Zhang 2020]
- the purified enzyme retains 37% of its initial activity after 72 h of air exposure. After 96 h of air exposure, no activity of the purified enzyme is detected; Hydrogenimonas thermophila [Nishimura 2010]

Crystal structure:
- [NiFe] hydrogenase has two different oxidized states, Ni-A (unready, exhibits a lag phase in reductive activation) and Ni-B (ready). Conversion of Ni-B to Ni-A with the use of Na2S and O2 and determination of the high-resolution crystal structures of both states; Desulfovibrio vulgaris [Ogata 2005]
- hanging drop vapor diffusion method; Megalodesulfovibrio gigas [Fontecilla-Camps 1997]
- in complex with an iron guanylyl pyridone,; Methanocaldococcus jannaschii [Shima 2008]
- mutant C176A crystallized in the presence of dithiothreitol, at 1.95 A resolution; Methanocaldococcus jannaschii [Hiromoto 2009]
- sitting drop vapor diffusion method; Desulfovibrio vulgaris [Foerster 2003, Ogata 2002]
- sitting drop vapor diffusion technique, the crystal structure of recombinant enzyme is solved to a maximum resolution of 1.5 A (reduced) or 2.2 A (as-isolated); Escherichia coli [Beaton 2018]
- theoretical 3D strucutural model. For the wild-type, the hydrogen bond of the network involving H82 and the bridging cysteines is formed with the sulfur atom of C78 whereas for the C81S mutant, it is formed with the bridging sulfur atom from C600. Calculations indicate a water molecule close to C81, which influences the IR spectra; Cupriavidus necator [Rippers 2011]
- to 1.5 A resolution. The heterodimeric enzyme consists of a large subunit harbouring the catalytic centre in the H2-reduced state and a small subunit containing an electron relay consisting of three different iron-sulfur clusters. The cluster proximal to the active site displays an unprecedented [4Fe-3S] structure and is coordinated by six cysteines. According to the current model, this cofactor operates as an electronic switch depending on the nature of the gas molecule approaching the active site. It serves as an electron acceptor in the course of H2 oxidation and as an electron-delivering device upon O2 attack at the active site; Cupriavidus necator [Fritsch 2011]
- to 3.3 A resolution, in a 2:1 complex with its physiological partner, cytochrome b. From the short distance between distal [Fe4S4] clusters, a rapid transfer of H2-derived electrons between hydrogenase heterodimers is predicted. Thus, under low O2 levels, a functional active site in one heterodimer can reductively reactivate its O2-exposed counterpart in the other; Escherichia coli [Volbeda 2013]

Enzyme: EC 1.12.99.6: hydrogenase (acceptor).

References:
[Adams 1986] Adams, M.W.W.; Johnson, M.K.; Zambrano, I.C.; Mortenson, L.E. On the novel hydrogen-activating iron-sulfur center of the "iron-only" hydrogenases (1986), Biochimie, 68, 35-41.
[Aono 1993] Aono, S.; Kamachi, T.; Okura, I. Characterization and thermostability of a membrane-bound hydrogenase from a thermophilic hydrogen oxidizing bacterium, Bacillus schlegelii (1993), Biosci. Biotechnol. Biochem., 57, 1177-1179.
[Ballantine 1985] Ballantine, S.P.; Boxer, D.H. Nickel-containing hydrogenase isoenzymes from anaerobically grown Escherichia coli K-12 (1985), J. Bacteriol., 163, 454-459.
[Bernhard 2001] Bernhard, M.; Buhrke, T.; Bleijlevens, B.; De Lacey, A.L.; Fernandez, V.M.; Albracht, S.P.J.; Friedrich, B. The H2 sensor of Ralstonia eutropha. Biochemical characteristics, spectroscopic properties, and its interaction with a histidine protein kinase (2001), J. Biol. Chem., 276, 15592-15597.
[Bryant 1989] Bryant, F.O.; Adams, M.W.W. Characterization of hydrogenase from the hyperthermophilic archaebacterium, Pyrococcus furiosus (1989), J. Biol. Chem., 264, 5070-5079.
[Czechowski 1984] Czechowski, M.H.; He, S.H.; Nacro, M.; DerVartanian, D.V.; Peck, H.D., Jr.; LeGall, J. A cytoplasmic nickel-iron hydrogenase with high specific activity from Desulfovibrio multispirans sp. n., a new species of sulfate reducing bacterium (1984), Biochem. Biophys. Res. Commun., 125, 1025-1032.
[Fauque 1992] Fauque, G.; Czechowski, M.; Berlier, Y.M.; Lespinat, P.A.; LeGall, J.; Moura, J.J.G. Partial purification and characterization of the first hydrogenase isolated from a thermophilic sulfate-reducing bacterium (1992), Biochem. Biophys. Res. Commun., 184, 1256-1260.
[Fernandez 1986] Fernandez, V.M.; Rao, K.K.; Fernandez, M.A.; Cammack, R. Activation and deactivation of the membrane-bound hydrogenase from Desulfovibrio desulfuricans, Norway strain (1986), Biochimie, 68, 43-48.
[Foerster 2003] Foerster, S.; Stein, M.; Brecht, M.; Ogata, H.; Higuchi, Y.; Lubitz, W. Single crystal EPR studies of the reduced active site of [NiFe] hydrogenase from Desulfovibrio vulgaris Miyazaki F (2003), J. Am. Chem. Soc., 125, 83-93.
[Fontecilla-Camps 1997] Fontecilla-Camps, J.C.; Frey, M.; Garcin, E.; Hatchikian, C.; Montet, Y.; Piras, C.; Vernede, X.; Volbeda, A. Hydrogenase: a hydrogen-metabolizing enzyme. What do the crystal structures tell us about its mode of action? (1997), Biochimie, 79, 661-666.
[Hatchikian 1995] Hatchikian, E.C.; Forget, N.; Bernadac, A.; Alazard, D.; Ollivier, B. Involvement of a single periplasmic hydrogenase for both hydrogen uptake and production in some Desulfovibrio species (1995), Res. Microbiol., 146, 129-141.
[Ishii 2000] Ishii, M.; Takishita, S.; Iwasaki, T.; Peerapornpisal, Y.; Yoshino, J.I.; Kodama, T.; Igarashi, Y. Purification and characterization of membrane-bound hydrogenase from Hydrogenobacter thermophilus strain TK-6, an obligately autotrophic, thermophilic, hydrogen-oxidizing bacterium (2000), Biosci. Biotechnol. Biochem., 64, 492-502.
[Ma 2000] Ma, K.; Weiss, R.; Adams, M.W.W. Characterization of hydrogenase II from the hyperthermophilic archaeon Pyrococcus furiosus and assessment of its role in sulfur reduction (2000), J. Bacteriol., 182, 1864-1871.
[Hatchikian 1992] Hatchikian, E.C.; Forget, N.; Fernandez, V.M.; Williams, R.; Cammack, R. Further characterization of the [iron]-hydrogenase from Desulfovibrio desulfuricans ATCC 7757 (1992), Eur. J. Biochem., 209, 357-365.
[Meuer 1999] Meuer, J.; Bartoschek, S.; Koch, J.; Kunkel, A.; Hedderich, R. Purification and catalytic properties of Ech hydrogenase from Methanosarcina barkeri (1999), Eur. J. Biochem., 265, 325-335.
[Ogata 2002] Ogata, H.; Mizoguchi, Y.; Mizuno, N.; Miki, K.; Adachi, S.I.; Yasuoka, N.; Yagi, T.; Yamauchi, O.; Hirota, S.; Higuchi, Y. Structural studies of the carbon monoxide complex of [NiFe]hydrogenase from Desulfovibrio vulgaris Miyazaki F: Suggestion for the initial activation site for dihydrogen (2002), J. Am. Chem. Soc., 124, 11628-11635.
[Serebryakova 1996] Serebryakova, L.T.; Medina, M.; Zorin, N.A.; Gogotov, I.N.; Cammack, R. Reversible hydrogenase of Anabaena variabilis ATCC 29413. Catalytic properties and characterization of redox centers (1996), FEBS Lett., 383, 79-82.
[Sawers 1986] Sawers, R.G.; Boxer, D.H. Purification and properties of membrane-bound hydrogenase isoenzyme 1 from anaerobically grown Escherichia coli K12 (1986), Eur. J. Biochem., 156, 265-275.
[Santiago 1997] Santiago, B.; Meyer, O. Purification and molecular characterization of the H2 uptake membrane-bound NiFe-hydrogenase from the carboxidotrophic bacterium Oligotropha carboxidovorans (1997), J. Bacteriol., 179, 6053-6060.
[Rodrigues 2003] Rodrigues, R.; Valente, F.M.A.; Pereira, I.A.C.; Oliveira, S.; Rodrigues-Pousada, C. A novel membrane-bound Ech [NiFe] hydrogenase in Desulfovibrio gigas (2003), Biochem. Biophys. Res. Commun., 306, 366-375.
[Mishra 2004] Mishra, J.; Khurana, S.; Kumar, N.; Ghosh, A.K.; Das, D. Molecular cloning, characterization, and overexpression of a novel [Fe]-hydrogenase isolated from a high rate of hydrogen producing Enterobacter cloacae IIT-BT 08 (2004), Biochem. Biophys. Res. Commun., 324, 679-685.
[Zadvorny 2004] Zadvorny, O.A.; Zorin, N.A.; Gogotov, I.N.; Gorlenko, V.M. Properties of stable hydrogenase from the purple sulfur bacterium Lamprobacter modestohalophilus (2004), Biochemistry, 69, 164-169.
[Jones 2003] Jones, A.K.; Lamle, S.E.; Pershad, H.R.; Vincent, K.A.; Albracht, S.P.; Armstrong, F.A. Enzyme electrokinetics: electrochemical studies of the anaerobic interconversions between active and inactive states of Allochromatium vinosum [NiFe]-hydrogenase (2003), J. Am. Chem. Soc., 125, 8505-8514.
[Dementin 2004] Dementin, S.; Burlat, B.; De Lacey, A.L.; Pardo, A.; Adryanczyk-Perrier, G.; Guigliarelli, B.; Fernandez, V.M.; Rousset, M. A Glutamate is the essential proton transfer gate during the catalytic cycle of the [NiFe] hydrogenase (2004), J. Biol. Chem., 279, 10508-10513.
[Laska 2003] Laska, S.; Lottspeich, F.; Kletzin, A. Membrane-bound hydrogenase and sulfur reductase of the hyperthermophilic and acidophilic archaeon Acidianus ambivalens (2003), Microbiology, 149, 2357-2371.
[Parkin 2006] Parkin, A.; Cavazza, C.; Fontecilla-Camps, J.C.; Armstrong, F.A. Electrochemical investigations of the interconversions between catalytic and inhibited states of the [FeFe]-hydrogenase from Desulfovibrio desulfuricans (2006), J. Am. Chem. Soc., 128, 16808-16815.
[Buhrke 2005] Buhrke, T.; Lenz, O.; Krauss, N.; Friedrich, B. Oxygen tolerance of the H2-sensing [NiFe] hydrogenase from Ralstonia eutropha H16 is based on limited access of oxygen to the active site (2005), J. Biol. Chem., 280, 23791-23796.
[Long 2007] Long, M.; Liu, J.; Chen, Z.; Bleijlevens, B.; Roseboom, W.; Albracht, S.P. Characterization of a HoxEFUYH type of [NiFe] hydrogenase from Allochromatium vinosum and some EPR and IR properties of the hydrogenase module (2007), J. Biol. Inorg. Chem., 12, 62-78.
[Ogata 2005] Ogata, H.; Hirota, S.; Nakahara, A.; Komori, H.; Shibata, N.; Kato, T.; Kano, K.; Higuchi, Y. Activation process of [NiFe] hydrogenase elucidated by high-resolution X-Ray analyses: conversion of the ready to the unready state (2005), Structure, 13, 1635-1642.
[Maeda 2007] Maeda, T.; Sanchez-Torres, V.; Wood, T.K. Escherichia coli hydrogenase 3 is a reversible enzyme possessing hydrogen uptake and synthesis activities (2007), Appl. Microbiol. Biotechnol., 76, 1035-1042.
[Tsygankov 2007] Tsygankov, A.A.; Minakov, E.A.; Zorin, N.A.; Gosteva, K.S.; Voronin, O.G.; Karyakin, A.A. Measuring the pH dependence of hydrogenase activities (2007), Biochemistry, 72, 968-973.
[Hambourger 2008] Hambourger, M.; Gervaldo, M.; Svedruzic, D.; King, P.W.; Gust, D.; Ghirardi, M.; Moore, A.L.; Moore, T.A. [FeFe]-hydrogenase-catalyzed H2 production in a photoelectrochemical biofuel cell (2008), J. Am. Chem. Soc., 130, 2015-2022.
[Vogt 2008] Vogt, S.; Lyon, E.J.; Shima, S.; Thauer, R.K. The exchange activities of [Fe] hydrogenase (iron-sulfur-cluster-free hydrogenase) from methanogenic archaea in comparison with the exchange activities of [FeFe] and [NiFe] hydrogenases (2008), J. Biol. Inorg. Chem., 13, 97-106.
[Bhosale 2007] Bhosale, S.H.; Pant, A.; Khan, M.I. Purification and characterization of putative alkaline [Ni-Fe] hydrogenase from unicellular marine green alga, Tetraselmis kochinensis NCIM 1605 (2007), Microbiol. Res., 164, 131-137.
[Shima 2008] Shima, S.; Pilak, O.; Vogt, S.; Schick, M.; Stagni, M.S.; Meyer-Klaucke, W.; Warkentin, E.; Thauer, R.K.; Ermler, U. The crystal structure of [Fe]-hydrogenase reveals the geometry of the active site (2008), Science, 321, 572-575.
[Mulder 2009] Mulder, D.W.; Ortillo, D.O.; Gardenghi, D.J.; Naumov, A.V.; Ruebush, S.S.; Szilagyi, R.K.; Huynh, B.; Broderick, J.B.; Peters, J.W. Activation of HydA(DeltaEFG) requires a preformed [4Fe-4S] cluster (2009), Biochemistry, 48, 6240-6248.
[Hiromoto 2009] Hiromoto, T.; Ataka, K.; Pilak, O.; Vogt, S.; Stagni, M.S.; Meyer-Klaucke, W.; Warkentin, E.; Thauer, R.K.; Shima, S.; Ermler, U. The crystal structure of C176A mutated [Fe]-hydrogenase suggests an acyl-iron ligation in the active site iron complex (2009), FEBS Lett., 583, 585-590.
[Yoon 2009] Yoon, K.S.; Sakai, Y.; Tsukada, N.; Fujisawa, K.; Nishihara, H. Purification and biochemical characterization of a membrane-bound [NiFe]-hydrogenase from a hydrogen-oxidizing, lithotrophic bacterium, Hydrogenophaga sp. AH-24 (2009), FEMS Microbiol. Lett., 290, 114-120.
[Saggu 2009] Saggu, M.; Zebger, I.; Ludwig, M.; Lenz, O.; Friedrich, B.; Hildebrandt, P.; Lendzian, F. Spectroscopic insights into the oxygen-tolerant membrane-associated [NiFe] hydrogenase of Ralstonia eutropha H16 (2009), J. Biol. Chem., 284, 16264-16276.
[Nishimura 2009] Nishimura, H.; Sako, Y. Purification and characterization of the oxygen-thermostable hydrogenase from the aerobic hyperthermophilic archaeon Aeropyrum camini (2009), J. Biosci. Bioeng., 108, 299-303.
[Kuchenreuther 2009] Kuchenreuther, J.M.; Stapleton, J.A.; Swartz, J.R. Tyrosine, cysteine, and S-adenosyl methionine stimulate in vitro [FeFe] hydrogenase activation (2009), PLoS ONE, 4, e7565.
[Vargas 2011] Vargas, W.A.; Weyman, P.D.; Tong, Y.; Smith, H.O.; Xu, Q. A [NiFe]-hydrogenase from Alteromonas macleodii with unusual stability in the presence of oxygen and high temperature (2011), Appl. Environ. Microbiol., 77, 1990-1998.
[Nishimura 2010] Nishimura, H.; Kitano, Y.; Inoue, T.; Nomura, K.; Sako, Y. Purification and characterization of membrane-associated hydrogenase from the deep-sea epsilonproteobacterium Hydrogenimonas thermophila (2010), Biosci. Biotechnol. Biochem., 74, 1624-1630.
[Seabra 2009] Seabra, R.; Santos, A.; Pereira, S.; Moradas-Ferreira, P.; Tamagnini, P. Immunolocalization of the uptake hydrogenase in the marine cyanobacterium Lyngbya majuscula CCAP 1446/4 and two Nostoc strains (2009), FEMS Microbiol. Lett., 292, 57-62.
[Cracknell 2009] Cracknell, J.A.; Wait, A.F.; Lenz, O.; Friedrich, B.; Armstrong, F.A. A kinetic and thermodynamic understanding of O2 tolerance in [NiFe]-hydrogenases (2009), Proc. Natl. Acad. Sci. USA, 106, 20681-20686.
[Sasaki 2012] Sasaki, D.; Watanabe, S.; Kanai, T.; Atomi, H.; Imanaka, T.; Miki, K. Characterization and in vitro interaction study of a [NiFe] hydrogenase large subunit from the hyperthermophilic archaeon Thermococcus kodakarensis KOD1 (2012), Biochem. Biophys. Res. Commun., 417, 192-196.
[Fritsch 2011] Fritsch, J.; Scheerer, P.; Frielingsdorf, S.; Kroschinsky, S.; Friedrich, B.; Lenz, O.; Spahn, C. The crystal structure of an oxygen-tolerant hydrogenase uncovers a novel iron-sulphur centre (2011), Nature, 479, 249-253.
[Rippers 2011] Rippers, Y.; Utesch, T.; Hildebrandt, P.; Zebger, I.; Mroginski, M.A. Insights into the structure of the active site of the O2-tolerant membrane bound [NiFe] hydrogenase of R. eutropha H16 by molecular modelling (2011), Phys. Chem. Chem. Phys., 13, 16146-16149.
[Volbeda 2013] Volbeda, A.; Darnault, C.; Parkin, A.; Sargent, F.; Armstrong, F.A.; Fontecilla-Camps, J.C. Crystal structure of the O(2)-tolerant membrane-bound hydrogenase 1 from Escherichia coli in complex with its cognate cytochrome b (2013), Structure, 21, 184-190.
[Hei 1994] Hei, D.J.; Clark, D.S. Pressure stabilization of proteins from extreme thermophiles (1994), Appl. Environ. Microbiol., 60, 932-939.
[Beaton 2018] Beaton, S.E.; Evans, R.M.; Finney, A.J.; Lamont, C.M.; Armstrong, F.A.; Sargent, F.; Carr, S.B. The structure of hydrogenase-2 from Escherichia coli implications for H2-driven proton pumping (2018), Biochem. J., 475, 1353-1370 .
[Zhang 2020] Zhang, L.; Morello, G.; Carr, S.B.; Armstrong, F.A. Aerobic photocatalytic H2 production by a [NiFe] hydrogenase engineered to place a silver nanocluster in the electron relay (2020), J. Am. Chem. Soc., 142, 12699-12707 .